MNXR160173: reaction in the MetaNetX namespace

Reaction: (3R)-3-hydroxyhexanoyl-[acp] (MNXM1093088) + NAD(+) (MNXM8) = 3-oxo-hexanoyl-[acp] (MNXM1093445) + NADH (MNXM10)
Not balanced or not checked.

The same reaction in each source database:
- BiGG OHO2: Nicotinamide adenine dinucleotide + (3R)-3-hydroxyhexanoyl-[acp] = H+ + Nicotinamide adenine dinucleotide - reduced + 3-oxo-hexanoyl-[acp]
